One subsystem of OptFlux repository model iVS941, a genome-scale metabolic model of Methanosarcina acetivorans C2A: 1 reaction and 2 genes.
The model file names no subsystems; reactions are grouped by the subsystem or pathway that their identifiers have in BiGG, VMH, KEGG or MetaCyc, so a group may be only a fragment of its pathway.

1. glutamate 1 semialdehyde aminotransferase
   L Glutamate 1 semialdehyde -> 5 Amino 4 oxopentanoate  (cytosol)
   Genes: MA_RS00620 or hemL

Subsystem: Heme synthesis